Metabolic Changes and Antioxidant Response in Ustilago maydis Grown in Acetate
Metabolic Changes and Antioxidant Response in Ustilago maydis Grown in Acetate. Lucero Romero-Aguilar, et al. J Fungi (Basel). 2023 Jul;9(7):749. PMC10381545, F7

Metabolic pathways of acetate and glucose metabolism in U. maydis. The metabolism of acetate is indicated in red arrows (glyoxylate cycle and gluconeogenesis), the glucose metabolism is shown in blue (glycolysis), and the phosphate pentose pathway is shown in green. The numbers inside the circles indicates the enzymes involved in the different steps along the pathways. The abbreviations corresponds to (1) PEPCK, (2) FBPase, (3) HK, (4) PFK-1, (5) PK, (6) G6PDH, (7) FAS. Figure was created with BioRender.com. Agreement number: PG25FVGYFP.
